rhto: Alkane metabolism
Organism: Rhodotorula toruloides
5 reactions and 4 genes.

1. long-chain alcohol dehydrogenase (C10)
   decanol + H2O + 2 NAD <=> decanal + 2 H+ + 2 NADH  (cytoplasm)
   Genes: RHTO_01311 or RHTO_03062 or RHTO_03098 or RHTO_03559
   Note: Included by getModelFromHomology

2. long-chain aldehyde dehydrogenase (C10), EC 1.2.1.48
   decanal + H2O + NAD => decanoate + 2 H+ + NADH  (cytoplasm)
   Genes: RHTO_01311 or RHTO_03062 or RHTO_03098 or RHTO_03559
   Note: Included by getModelFromHomology

3. long-chain alcohol dehydrogenase (C12)
   dodecanol + H2O + 2 NAD <=> dodecanal + 2 H+ + 2 NADH  (cytoplasm)
   Genes: RHTO_01311 or RHTO_03062 or RHTO_03098 or RHTO_03559
   Note: Included by getModelFromHomology

4. long-chain aldehyde dehydrogenase (C12), EC 1.2.1.48
   dodecanal + H2O + NAD => decanoate + 2 H+ + NADH  (cytoplasm)
   Genes: RHTO_01311 or RHTO_03062 or RHTO_03098 or RHTO_03559
   Note: Included by getModelFromHomology

5. long-chain alcohol dehydrogenase (C16)
   hexadecanol + H2O + 2 NAD <=> hexadecanal + 2 H+ + 2 NADH  (cytoplasm)
   Genes: RHTO_01311 or RHTO_03062 or RHTO_03098 or RHTO_03559
   Note: Included by getModelFromHomology